IKBKE (inhibitor of kappa light polypeptide gene enhancer in B-cells, kinase epsilon)
Signalling relations curated in SPIKE. Organism: Homo sapiens.

Member of: NAP1-IKBKE-TBK1 (complex); TANK-IKBKE-TBK1 (complex)
Upstream: TICAM1 activates (+) IKBKE by physical interaction [Kawai 2006, PMID 16410796]
Upstream: MIR155 inhibits (-) IKBKE by mrna stability [Ma 2011, PMID 21502305] [Tili 2007, PMID 17911593] [Xiao 2009, PMID 19650740]
Upstream: TNFAIP3 inhibits (-) IKBKE by physical interaction [Chau 2008, PMID 18353649]
Upstream: MIR155HG inhibits (-) IKBKE [Tili 2007, PMID 17911593]
Downstream: IKBKE activates (+) IRF7 by phosphorylation [Civas 2006, PMID 16380379]
Downstream: IKBKE activates (+) RELA by phosphorylation [Renner 2010, PMID 20188669]
Downstream: IKBKE inhibits (-) NFKBIA by phosphorylation [Sabatel 2011, PMID 21872579] [Shimada 1999, PMID 10421793] [Guan 2011, PMID 21171089]
Downstream: IKBKE regulates (effect not stated) NFKBIA by phosphorylation. Extracted automatically from Kegg XML filespath:hsa04620
Downstream: IKBKE activates (+) IRF3. Extracted automatically from Kegg XML filespath:hsa04620 [Civas 2006, PMID 16380379]
Interacts with: SRP14 (Y2H) [PMID 17145710]; SSR1 (Y2H) [PMID 17145710, 17353931]; SSB (Y2H) [PMID 17145710]; SPTAN1 (Y2H) [PMID 14743216, 17145710]; SPTBN1 (Y2H) [PMID 14743216, 17145710]; SRM (Y2H) [PMID 17145710]; ST13 (Y2H) [PMID 17145710]; SMARCC1 (Y2H) [PMID 17145710, 17353931]; SMARCA4 (Y2H) [PMID 17145710, 17353931]; SNRPA1 (Y2H) [PMID 17145710]; SNRPB2 (Y2H) [PMID 17145710]; PABPC1 (Y2H) [PMID 17145710, 17353931]; EIF3D (Y2H) [PMID 17145710, 17353931]; EIF5 (Y2H) [PMID 17145710]; TBKBP1 (IP) [PMID 17568778]; THOP1 (Y2H) [PMID 17145710, 17353931]; ATP5PB (Y2H) [PMID 17145710]; TFRC (Y2H) [PMID 14743216, 17145710]; TFAM (IP) [PMID 17353931]; PTGES3 (Y2H) [PMID 17145710, 17353931]; CNPY2 (Y2H) [PMID 17145710, 17353931]; GLO1 (Y2H) [PMID 17145710]; GMFB (Y2H) [PMID 17145710]; TAP1 (IP) [PMID 17353931]; TARS1 (Y2H) [PMID 17145710]
Interacts with: TBCA (Y2H) [PMID 17145710]; MAVS (Y2H) [PMID 16177806, 17145710]; SF3B6 (Y2H) [PMID 17145710, 17353931]; NTMT1 (Y2H) [PMID 17145710, 17353931]; CKMT1B (Y2H) [PMID 17145710, 17353931]; TUBA3C (Y2H) [PMID 14743216, 17145710]; TSN (Y2H) [PMID 17145710]; TSNAX (Y2H) [PMID 17145710]; TTLL12 (Y2H) [PMID 17145710, 17353931]; TKT (Y2H) [PMID 17145710]; CDC37 (Y2H) [PMID 14743216, 17145710]; ASNS (Y2H) [PMID 17145710, 17353931]; BPNT1 (Y2H) [PMID 17145710]; BTF3 (Y2H) [PMID 17145710, 17353931]; SF3A1 (Y2H) [PMID 17145710, 17353931]; TPD52L2 (Y2H) [PMID 17145710]; TPD52 (Y2H) [PMID 17145710]; TPT1 (Y2H) [PMID 17145710]; TPM3 (Y2H) [PMID 14743216, 17145710]; AK2 (Y2H) [PMID 17145710, 17353931]; TRAF2 (Y2H) [PMID 14743216, 17145710]; ETFB (Y2H) [PMID 17145710, 17353931]; PTRH2 (Y2H) [PMID 17145710, 17353931]; FH (Y2H) [PMID 17145710]; CYCS (Y2H) [PMID 17145710, 17353931]
Interacts with: MTPN (Y2H) [PMID 17145710]; SNAP91 [PMID 14743216]; ROCK2 (Y2H) [PMID 17145710, 17353931]; EMC3 (Y2H) [PMID 17145710]; MSN (Y2H) [PMID 17145710]; SIL1 (IP) [PMID 17353931]; SEC23B (Y2H) [PMID 17145710]; LRRC59 (Y2H) [PMID 17145710, 17353931]; LYPLA1 (Y2H) [PMID 17145710]; PGRMC2 (Y2H) [PMID 17145710, 17353931]; TRIM28 (Y2H) [PMID 17145710, 17353931]; PGRMC1 (Y2H) [PMID 17145710, 17353931]; RUVBL2 (Y2H) [PMID 17145710, 17353931]; EML2 (IP) [PMID 17353931]; OPTN (IP) [PMID 17353931]; LRPPRC (Y2H) [PMID 17145710, 17353931]; NAP1L1 (Y2H) [PMID 17145710]; NARS1 (Y2H) [PMID 17145710]; NASP (Y2H) [PMID 17145710]; MYH9 (Y2H) [PMID 14743216, 17145710]; MYH10 (Y2H) [PMID 14743216, 17145710, 17353931]; MYO6 (Y2H) [PMID 14743216, 17145710]; MYL6 (Y2H) [PMID 14743216, 17145710]; MXI1 (IP) [PMID 17353931]; BRINP1 (IP) [PMID 17353931]
Interacts with: PSME3 (Y2H) [PMID 17145710]; SEPTIN2 (Y2H) [PMID 17145710, 17353931]; TANK (IP) [PMID 17568778]; PDCD6IP (Y2H) [PMID 17145710]; ACOT13 (Y2H) [PMID 17145710, 17353931]; RBM8A (Y2H) [PMID 17145710, 17353931]; HSP90AB1 (Y2H) [PMID 14743216, 17145710]; DLST (Y2H) [PMID 17145710, 17353931]; FKBP5 (Y2H) [PMID 14743216, 17145710]; SFXN1 (Y2H) [PMID 17145710]; EIF3M (Y2H) [PMID 17145710, 17353931]; SMC4 (Y2H) [PMID 17145710]; TBR1 (IP) [PMID 17353931]; UBE2M (Y2H) [PMID 17145710, 17353931]; PDCD5 (Y2H) [PMID 17145710, 17353931]; EIF2S3 (Y2H) [PMID 17145710, 17353931]; HSDL2 (Y2H) [PMID 17145710, 17353931]; VAMP3 (Y2H) [PMID 17145710]; GSPT1 (Y2H) [PMID 17145710]; HNRNPC (Y2H) [PMID 17145710, 17353931]; HMGCS1 (Y2H) [PMID 17145710, 17353931]; HYOU1 (Y2H) [PMID 17145710, 17353931]; SET (IP) [PMID 17353931]; GRWD1 (Y2H) [PMID 17145710]; SDHA (Y2H) [PMID 17145710]
Interacts with: SDHB (Y2H) [PMID 17145710, 17353931]; CASP7 (Y2H) [PMID 17145710, 17353931]; MIF (Y2H) [PMID 17145710, 17353931]; SHMT2 (Y2H) [PMID 17145710]; SGTA (Y2H) [PMID 17145710, 17353931]; SENP6 [PMID 14743216]; MAD2L1 (Y2H) [PMID 17145710]; CACYBP (Y2H) [PMID 17145710, 17353931]; LTA4H (Y2H) [PMID 17145710]; SF3B1 (Y2H) [PMID 17145710, 17353931]; HSPA8 (Y2H) [PMID 14743216, 17145710]; PRPF19 (Y2H) [PMID 17145710, 17353931]; NCDN (Y2H) [PMID 17145710, 17353931]; LGALS3BP (Y2H) [PMID 14743216, 17145710]; KTN1 (Y2H) [PMID 14743216, 17145710]; HSPA9 (Y2H) [PMID 14743216, 17145710]; PLXNB2 (IP) [PMID 17353931]; PHB2 (Y2H) [PMID 17145710]; STRAP (Y2H) [PMID 17145710, 17353931]; SNRNP200 (Y2H) [PMID 17145710, 17353931]; MLEC (Y2H) [PMID 17145710, 17353931]; SLK (Y2H) [PMID 17145710, 17353931]; PDIA4 (Y2H) [PMID 17145710, 17353931]; NAPSA (IP) [PMID 17353931]; PSMD6 (Y2H) [PMID 17145710, 17353931]
Interacts with: UGT1A1 (IP) [PMID 17353931]; MCM2 (Y2H) [PMID 17145710, 17353931]; MAT2A (Y2H) [PMID 17145710, 17353931]; ALK (Y2H) [PMID 17145710]; RAB11A (Y2H) [PMID 17145710, 17353931]; PABPC4 (Y2H) [PMID 17145710, 17353931]; TUBB4A (IP) [PMID 14743216]; PDIA6 (Y2H) [PMID 17145710, 17353931]; C11orf58 (Y2H) [PMID 17145710, 17353931]; TUBB [PMID 14743216]; IMPDH2 (Y2H) [PMID 17145710, 17353931]; NUDT21 (Y2H) [PMID 14743216, 17145710]; STIP1 (Y2H) [PMID 17145710]; TOMM34 (Y2H) [PMID 17145710, 17353931]; SDS (IP) [PMID 17353931]; SYNCRIP (Y2H) [PMID 17145710, 17353931]; OTUB1 (IP) [PMID 17353931]; GLOD4 (IP) [PMID 17353931]; ISYNA1 (IP) [PMID 17353931]; XPO5 (Y2H) [PMID 17145710, 17353931]; COX4I1 (Y2H) [PMID 17145710]; CDK5R1 (IP) [PMID 17353931]; NUDT5 (Y2H) [PMID 17145710, 17353931]; MYL12A (IP) [PMID 14743216]; COTL1 (Y2H) [PMID 17145710, 17353931]
Interacts with: CALM3 (IP) [PMID 14743216]; EIF4H (Y2H) [PMID 17145710, 17353931]; KIF5B (Y2H) [PMID 17145710, 17353931]; MAPRE1 (Y2H) [PMID 17145710]; NCBP2 (Y2H) [PMID 17145710, 17353931]; GTPBP3 (IP) [PMID 17353931]; KIF11 (Y2H) [PMID 14743216, 17145710]; ERG28 (Y2H) [PMID 17145710]; DSTYK (Y2H) [PMID 17145710, 17353931]; KARS1 (Y2H) [PMID 17145710, 17353931]; RAB21 (IP) [PMID 17353931]; ITGA9 [PMID 14743216]; RRM1 (Y2H) [PMID 17145710, 17353931]; RPS19 (Y2H) [PMID 17145710]; RPS16 (Y2H) [PMID 17145710]; RPS9 (Y2H) [PMID 17145710]; RPS14 (Y2H) [PMID 17145710]; RPS3A (Y2H) [PMID 17145710, 17353931]; RPN1 (Y2H) [PMID 17145710]; MRPL12 (Y2H) [PMID 17145710, 17353931]; EEF1D (Y2H) [PMID 17145710, 17353931]; EZR (Y2H) [PMID 17145710, 17353931]; MRPS14 (Y2H) [PMID 17145710, 17353931]; ANXA2 (Y2H) [PMID 17145710, 17353931]; ATP5PO (Y2H) [PMID 17145710, 17353931]
Interacts with: RAB7B (IP) [PMID 17353931]; HPRT1 (Y2H) [PMID 17145710, 17353931]; MRPL14 (Y2H) [PMID 17145710, 17353931]; ZC3H15 (IP) [PMID 17353931]; MZT2B (IP) [PMID 17353931]; MIX23 (Y2H) [PMID 17145710]; PHGDH (IP) [PMID 17353931]; PRDX5 (Y2H) [PMID 17145710]; SAE1 (IP) [PMID 17353931]; UBA2 (IP) [PMID 17353931]; SND1 (IP) [PMID 17353931]; UGGT1 (Y2H) [PMID 17145710]; SAR1A (Y2H) [PMID 17145710]; PITPNB (Y2H) [PMID 17145710]; ACTB (Y2H) [PMID 17145710]; CSN2 (IP) [PMID 17353931]; GRB2 (Y2H) [PMID 17145710, 17353931]; HSPE1 (Y2H) [PMID 17145710]; AKR1A1 (IP) [PMID 17353931]; LRRC26 (IP) [PMID 17353931]; PRKCSH (Y2H) [PMID 17145710, 17353931]; GLUL (IP) [PMID 17353931]; DAD1 (Y2H) [PMID 17145710]; PSMC2 (Y2H) [PMID 17145710]; PSMC4 (Y2H) [PMID 17145710, 17353931]
Interacts with: PSMA6 (Y2H) [PMID 17145710, 17353931]; PSMA7 (Y2H) [PMID 17145710, 17353931]; PSMB3 (Y2H) [PMID 17145710]; PSMB4 (Y2H) [PMID 17145710, 17353931]; PSMB1 (Y2H) [PMID 17145710, 17353931]; PSMB6 (Y2H) [PMID 17145710, 17353931]; PSMA2 (Y2H) [PMID 17145710]; PSMA1 (Y2H) [PMID 17145710, 17353931]; PSMA3 (IP) [PMID 17353931]; PPP2CB (Y2H) [PMID 17145710]; PPP2R1A (Y2H) [PMID 17145710, 17353931]; PPY (IP) [PMID 17353931]; PPP4C (Y2H) [PMID 17145710, 17353931]; HDAC2 (Y2H) [PMID 17145710]; PPIB (Y2H) [PMID 17145710, 17353931]; PLS3 (Y2H) [PMID 17145710, 17353931]; RAB14 (Y2H) [PMID 17145710]; LARS1 (IP) [PMID 17353931]; POLR2H (Y2H) [PMID 17145710, 17353931]; DDX21 (Y2H) [PMID 17145710]; HHIP (IP) [PMID 17353931]; PLP2 (Y2H) [PMID 17145710]; EPRS1 (Y2H) [PMID 17145710, 17353931]; APRT (Y2H) [PMID 17145710]; RPL32 (Y2H) [PMID 17145710, 17353931]
Interacts with: RPL18A (Y2H) [PMID 17145710]; RPL23A (Y2H) [PMID 17145710]; RPL22 (Y2H) [PMID 17145710]; SNX3 (Y2H) [PMID 17145710]; CDKN2A (Y2H) [PMID 17145710, 17353931]; DDX5 (Y2H) [PMID 17145710, 17353931]; TRMT112 (IP) [PMID 17353931]; RDX (Y2H) [PMID 17145710]; STK16 (Y2H) [PMID 17145710, 17353931]; RUVBL1 (Y2H) [PMID 14743216, 17145710]; ATIC (Y2H) [PMID 17145710, 17353931]; ATP6V0A4 (IP) [PMID 17353931]; RAB5A (Y2H) [PMID 17145710]; QARS1 (Y2H) [PMID 17145710]; LSM12 (Y2H) [PMID 17145710]; YARS1 (Y2H) [PMID 17145710]; PDXK (Y2H) [PMID 17145710, 17353931]; GNB2 (Y2H) [PMID 17145710]; RANBP1 (Y2H) [PMID 17145710]; RAB5C (Y2H) [PMID 17145710, 17353931]; IGKV1-16 (IP) [PMID 17353931]; RBBP7 (Y2H) [PMID 17145710]; RARS1 (Y2H) [PMID 17145710]; DDT (Y2H) [PMID 17145710]; PSME2 (Y2H) [PMID 17145710]
Interacts with: PSMD12 (Y2H) [PMID 17145710]; PSMC6 (Y2H) [PMID 17145710, 17353931]; PSMD1 (Y2H) [PMID 17145710]; PSMD2 (Y2H) [PMID 17145710]; PSMD3 (Y2H) [PMID 17145710]; PSMD7 (Y2H) [PMID 17145710]; TWF1 (Y2H) [PMID 17145710, 17353931]; TAGLN2 (Y2H) [PMID 17145710, 17353931]; CISD2 (Y2H) [PMID 17145710, 17353931]; BCAP31 (Y2H) [PMID 17145710, 17353931]; NAA10 (Y2H) [PMID 17145710, 17353931]; LAGE3 (Y2H) [PMID 17145710, 17353931]; GLRX3 (Y2H) [PMID 17145710, 17353931]; RAB7A (Y2H) [PMID 17145710]; MANF (Y2H) [PMID 17145710, 17353931]; AP1S1 (Y2H) [PMID 17145710, 17353931]; EIF4G1 (Y2H) [PMID 17145710, 17353931]; DNAJB1 (Y2H) [PMID 17145710, 17353931]; HADHA (Y2H) [PMID 17145710]; DSTN (Y2H) [PMID 17145710, 17353931]; G3BP1 (IP) [PMID 17353931]; ACP1 (Y2H) [PMID 17145710]; DAB2IP (IP) [PMID 17353931]; GARS1 (Y2H) [PMID 17145710]; CSTF3 (Y2H) [PMID 17145710]
Interacts with: CTPS1 (Y2H) [PMID 17145710]; HSPA1A (Y2H) [PMID 14743216, 17145710]; VDAC3 (Y2H) [PMID 17145710]; VCP (Y2H) [PMID 17145710, 17353931]; VDAC1 (Y2H) [PMID 17145710]; ZMYND10 (IP) [PMID 17353931]; UBE2V1 (Y2H) [PMID 17145710, 17353931]; UCHL1 (Y2H) [PMID 17145710]; UBC (IP) [PMID 18636086]; UBE2I (Y2H) [PMID 17145710, 17353931]; ETF1 (Y2H) [PMID 17145710, 17353931]; IKBKE [PMID 14743216]; IKBKE [PMID 14743216]; PSMD14 (Y2H) [PMID 17145710, 17353931]; CAPZA1 (Y2H) [PMID 17145710]; ERP29 (Y2H) [PMID 17145710, 17353931]; ADSS2 (Y2H) [PMID 17145710]; CLIC1 (Y2H) [PMID 17145710, 17353931]; FABP5 (Y2H) [PMID 17145710]; AIMP1 (Y2H) [PMID 17145710]; HNRNPM (Y2H) [PMID 17145710, 17353931]; ACTG1 [PMID 14743216]; CRYZ (Y2H) [PMID 17145710]; H2BC5 (Y2H) [PMID 17145710]; HSP90B3P (IP) [PMID 17353931]
Interacts with: H2BC4 (IP) [PMID 17353931]; ZBP1 (IP) [PMID 17353931]; ETFA (Y2H) [PMID 17145710]; EPB41L4B [PMID 14743216]; FAM162A (Y2H) [PMID 17145710]; CBR1 (Y2H) [PMID 17145710, 17353931]; PARP1 (Y2H) [PMID 17145710, 17353931]; PDXP (IP) [PMID 17353931]; HSP90AA1 (Y2H) [PMID 14743216, 17145710]; CCAR2 (Y2H) [PMID 17145710]; CIP2A [PMID 14743216]; SBDS (Y2H) [PMID 17145710, 17353931]; SEPHS1 (IP) [PMID 17353931]; COX4I2 (IP) [PMID 17353931]; DCTN2 (Y2H) [PMID 17145710, 17353931]; LRSAM1 (IP) [PMID 17353931]; GMPS (Y2H) [PMID 17145710]; DSP (Y2H) [PMID 14743216, 17145710]; CALM1 (Y2H) [PMID 17145710]; FHL1 (Y2H) [PMID 17145710, 17353931]; EEF1B2 (Y2H) [PMID 17145710, 17353931]; NAA15 (Y2H) [PMID 17145710, 17353931]; PAK1 (Y2H) [PMID 17145710]; PCMT1 (Y2H) [PMID 17145710]; PCNA (Y2H) [PMID 17145710]
Interacts with: PCBP1 (Y2H) [PMID 17145710]; TMED9 (Y2H) [PMID 17145710]; PDHB (Y2H) [PMID 17145710, 17353931]; PFDN1 (Y2H) [PMID 17145710, 17353931]; PFDN2 (Y2H) [PMID 17145710, 17353931]; PFAS (Y2H) [PMID 17145710, 17353931]; HNRNPH1 (Y2H) [PMID 14743216, 17145710]; PFKL (IP) [PMID 14743216]; PFDN5 (Y2H) [PMID 17145710]; PGD (Y2H) [PMID 17145710]; IGF2BP1 (Y2H) [PMID 17145710]; ACLY (Y2H) [PMID 17145710, 17353931]; PNP (Y2H) [PMID 17145710]; CPSF6 (Y2H) [PMID 17145710, 17353931]; CYLD (IP) [PMID 18636086]; NPM1 (IP) [PMID 17353931]; RHOC (Y2H) [PMID 17145710, 17353931]; AKR1B1 (Y2H) [PMID 17145710]; CAPZB (Y2H) [PMID 17145710]; PA2G4 (Y2H) [PMID 17145710, 17353931]; COPS2 (Y2H) [PMID 17145710]; TMEM33 (Y2H) [PMID 17145710]; NAA20 (Y2H) [PMID 17145710, 17353931]; VMA21 (IP) [PMID 17353931]; CLTC (Y2H) [PMID 14743216, 17145710, 17353931]
Interacts with: HADH (IP) [PMID 17353931]; CCT5 (Y2H) [PMID 14743216, 17145710]; EIF3A (Y2H) [PMID 17145710, 17353931]; ECHS1 (Y2H) [PMID 17145710]; UBE2K (Y2H) [PMID 17145710, 17353931]; TBK1 [PMID 17599067]